UDP-galactose biosynthesis (salvage pathway from galactose using UDP-glucose)

Organisms with evidence: Populus trichocarpa, Vicia faba
Source: PlantCyc 17.0

Identifier: GALACTMETAB-PWY
Pathway class: Sugars Degradation; Sugar Nucleotide Biosynthesis
Expected taxonomic range: Embryophyta; Bacteria
References: PMID 192218, 8647345

Summary:
General Information: The biological interconversion of galactose and glucose takes place only by way of the Leloir pathway (this pathway) and requires the three enzymes galactokinase, galactose-1-phosphate uridylyltransferase, and UDP-galactose 4-epimerase. The only biological importance of these enzymes appears to be to provide for the interconversion of galactosyl and glucosyl groups. Galactose mutarotase also participates by producing the galactokinase substrate α-D-galactose from its β:-anomer [PMID 8647345]. The cycle requires an initial amount of UDP-D-glucose, which is produced by UTP-glucose-1-phosphate uridylyltransferase (EC 2.7.7.9).

Reactions in order:
1. α-D-glucopyranose 1-phosphate + UTP + H+ <=> UDP-α-D-glucose + pyrophosphate (EC 2.7.7.64, 2.7.7.9; GLUC1PURIDYLTRANS-RXN)
   enzyme: UDP-glucose pyrophosphorylase [Cucumis melo], gene not recorded. Note: Rapid galactose metabolism is required in the final stages of maturation of muskmelon (Cucumis melo L.) fruits. The free galactose liberated from the degradation of raffinose family oligosaccharides is first phosphorylated to galactose-1-phosphate. This compound is then converted to UDP-galactose by UDP-galactose pyrophosphorylase in the presence of UTP. The enzyme purified from Cucumis melo (fraction III) was also shown to have UDP-glucose pyrophosphorylase activity (incidentally, another fraction (fraction I) of the same preparation was shown to have UDP-glucose pyrophosphorylase activity but not UDP-galactose pyrophosphorylase activity).
   enzyme: UDP-glucose pyrophosphorylase [Arabidopsis thaliana], encoded by AT3G03250; evidence: PMID 11525517. Note: The expression of UDP-glucose pyrophosphorylase gene in Arabidopsis is upregulated by Pi-deficiency conditions.
   enzyme: UTP:glucose-1-phosphate uridylyltransferase [Arabidopsis thaliana], encoded by AT5G52560; evidence: PMID 16757173, 19509290. Note: USP is a UDP-sugar pyrophosphorylase with a broad substrate specificity [PMID 16757173, 17341835]. Therefore it is likely to participate in several related nucleotide sugar salvage pathways. It may also contribute to the de novo biosynthesis of UDP-GlcA via the UDP-α-D-glucuronate biosynthesis (from myo-inositol) pathway. In one study, it was shown to have a preference for α-D-glucuronate 1-phosphate in the forward direction and UDP-α-D-glucuronate in the reverse direction in vitro. The enzyme also had a strict preference for UTP as a nucleotide donor and required Mn2+ or Mg2+ but did not function with Ca2+. There is some disagreement about whether the enzyme acts on β-L-arabinose 1-phosphate and α-D-xylose 1-phosphate at physiologically relevant levels [PMID 16757173, 17341835]. There was also no direct characterization of the ability of USP to act on α-D-galacturonate 1-phosphate (GalA-1-P), however, if purified recombinant USP is added to a reaction mixture containing the products of GalAK, including GalA-1-P, then UDP-α-D-galacturonate is formed. Expression analysis indicates that USP transcripts are present in Arabidopsis seedlings, rosettes, and inflorescences and UDP-glucuronate pyrophosphorylase activity can also be detected in these organs and tissues although it cannot be conclusively attributed to USP.
   enzyme: glucose-1-phosphate uridylyltransferase [Arabidopsis thaliana], encoded by AT2G35020; evidence: PMID 20557289. Note: UDP-N-acetylglucosamine (UDP-GlcNAc) is an essential precursor for glycoprotein and glycolipid biosynthesis in plants and it can also serve as a regulatory modification on signaling proteins. This enzyme, GlcNAc1pUT2, is capable of synthesizing UDP-N-acetyl-α-D-glucosamine (UDP-GlcNAc) from UTP and N-acetyl-α-D-glucosamine 1-phosphate in vitro. It can also catalyze the reverse reaction using UDP-GlcNAc and the less common 4-epimer, UDP-N-acetyl-D-galactosamine (UDP-GalNAc). In addition, unlike the related protein GlcNAc1pUT1, this enzyme can also act on α-D-glucopyranose 1-phosphate.
   enzyme: UDP-D-glucose pyrophosphorylase [Pisum sativum], encoded by USP; activated by Mn2+, Mg2+; inhibited by pyrophosphate; evidence: PMID 15326166. Note: The Pisum sativum USP gene was shown to encode a UDP-sugar pyrophosphorylase (UTP:monosaccharide 1-phosphate uridylyltransferase). The enzyme appears to have a preference for galactose 1-phosphate and glucose 1-phosphate as substrates, but is also able to utilize several monosaccharides 1-phosphate including glucuronate 1-phosphate, arabinose 1-phosphate or xylose 1-phosphate. Comparatively, N-acetylglucosamine 1-phosphate is a poor substrate while mannose 1-phosphate and L-fucose 1-phosphate do not serve as substrates. The reaction is reversible and has an absolute requirement for divalent cations such as Mg2+ and Mn2+ for activity.
   enzyme: UDP-galactose/glucose pyrophosphorylase [Cucumis melo], encoded by UGGPase. Note: A cDNA clone was isolated from fruits of melon. The cDNA was recombinantly expressed in E.coli, purified and characterized. The cDNA encodes a gene UGGPase. Gene expression studies shows the enzyme to be activie in young fruits tissues. This enzyme can utilize both Glc-1-P and Gal-1-P as substrate to synthesize the respective nucleotide sugars.
2. UDP-α-D-glucose + α-D-galactose 1-phosphate <=> UDP-α-D-galactose + α-D-glucopyranose 1-phosphate (EC 2.7.7.12; GALACTURIDYLYLTRANS-RXN)
   enzyme: galactose 1-phosphate uridyl transferase [Glycine max], gene not recorded. Note: The existence of an enzyme with galactose 1-phosphate uridyl transferase activity has been proposed in Glycine max through radiotracer experiments. Radioactivity was transfered from UDP-glucose to UDP-galactose in an assay using radiolabelled UDP-glucose in an enzymatic extract of soybean sprouts. The enzyme has not been purified and characterized.
   enzyme: galactose-1-phosphate uridylyltransferase [Cucumis melo], encoded by UT; evidence: PMID 16829585. Note: A cDNA clone was isolated from fruits of melon Cucumis melo. The cDNA was recombinantly expressed in E.coli, purified and characterized. The encoded gene was an uridyltransferase (UT) that functions in the Leloir pathway, however, gene expression and enzyme activities have shown that gal-1-p flux is significant via the Leloir pathway utilizing UT.
   follows step 3
3. UDP-α-D-galactose <=> UDP-α-D-glucose (EC 5.1.3.2; UDPGLUCEPIM-RXN)
   enzyme: UDP-glucose 4-epimerase [Arabidopsis thaliana], gene not recorded; evidence: PMID 16644739. Note: The enzyme was shown to form a homo- or heterodimer with itself or the other UGE proteins (UGE1,2,4,5). The enzyme was recombinantly expressed in E. coli; the purified recombinant enzyme was confirmed to have UDP-glucose 4-epimerase activity.
   enzyme: UDP-glucose 4-epimerase [Arabidopsis thaliana], encoded by AT1G12780; evidence: PMID 16644739, 8615692. Note: UDP-glucose 4-epimerase catalyses the interconversion of the sugar nucleotides UDP-glucose and UDP-galactose via a UDP-4-keto-hexose intermediate. The Arabidopsis thaliana UGE gene was shown to complement a Saccharomyces cerevisiae Δgal10 mutant impaired in their growth on galactose. The activity of the enzyme was shown to be dependent on NAD+ as a noncovalently bound cofactor. In its reduced NADH form, the cofactor was shown to inhibit that activity of the enzyme. The recombinant enzyme was shown to be only moderately sensitive to high concentration of salts (addition of 400 mM NaCl caused an inhibition of activity of 31% ). The enzyme was later shown to form a homo- or heterodimer with itself or the other UGE proteins (UGE2-5). The enzyme was recombinantly expressed in E. coli; the purified recombinant enzyme was confirmed to have UDP-glucose 4-epimerase activity.
   enzyme: UDP-galactose 4-epimerase [Vicia faba], gene not recorded; inhibited by NADH (competitive). Note: UDP-glucose 4-epimerase catalyses the interconversion of the sugar nucleotides UDP-glucose and UDP-galactose via a UDP-4-keto-hexose intermediate. The enzyme was purified 800-fold from a crude extract of Vicia faba to a final specific activity of 660 units/mg protein. The activity of the enzyme was shown to be dependent on NAD+ as a noncovalently bound cofactor. In its reduced NADH form, the cofactor was shown to inhibit that activity of the enzyme.
   enzyme: UDP-glucose 4-epimerase [Arabidopsis thaliana], gene not recorded; evidence: PMID 16644739. Note: The enzyme was shown to form a homo- or heterodimer with itself or the other UGE proteins (UGE1-3,5). The enzyme was recombinantly expressed in E. coli; the purified recombinant enzyme was confirmed to have UDP-glucose 4-epimerase activity.
   enzyme: UDP-glucose 4-epimerase [Arabidopsis thaliana], gene not recorded; evidence: PMID 16644739. Note: The enzyme was shown to form a homo- or heterodimer with itself or the other UGE proteins (UGE1-4). The enzyme was recombinantly expressed in E. coli; the purified recombinant enzyme was confirmed to have UDP-glucose 4-epimerase activity.
   enzyme: UDP-glucose 4-epimerase [Arabidopsis thaliana], gene not recorded; evidence: PMID 16644739. Note: The enzyme was shown to form a homo- or heterodimer with itself or the other UGE proteins (UGE1,3-5). The enzyme was recombinantly expressed in E. coli; the purified recombinant enzyme was confirmed to have UDP-glucose 4-epimerase activity.
   enzyme: UDP-D-glucose/UDP-D-galactose 4-epimerase [Arabidopsis thaliana], encoded by AT1G12780; evidence: PMID 16644739, 8615692. Note: UDP-glucose 4-epimerase catalyses the interconversion of the sugar nucleotides UDP-glucose and UDP-galactose via a UDP-4-keto-hexose intermediate. The Arabidopsis thaliana UGE gene was shown to complement a Saccharomyces cerevisiae Δgal10 mutant impaired in their growth on galactose. The activity of the enzyme was shown to be dependent on NAD+ as a noncovalently bound cofactor. In its reduced NADH form, the cofactor was shown to inhibit that activity of the enzyme. The recombinant enzyme was shown to be only moderately sensitive to high concentration of salts (addition of 400 mM NaCl caused an inhibition of activity of 31% ). The protein was recently expressed in and purified from Escherichia coli where its kinetic propeties were determined. In this study, UGEs were shown to be most active at neutral to alkaline pH and increasingly inhibited at weakly acidic pH. The protein was also shown to form a dimeric complex either with itself (homodimeric) or with other UGEs (heterodimeric).
4. α-D-galactopyranose + ATP <=> H+ + α-D-galactose 1-phosphate + ADP (EC 2.7.1.6; GALACTOKIN-RXN)
   enzyme: galactokinase [Vicia faba], gene not recorded; activated by Co2+, Mn2+, Mg2+; inhibited by Cu2+, ADP (noncompetitive), α-D-galactose 1-phosphate (competitive), Hg2+, Zn2+; evidence: PMID 6617655. Note: Galactokinase is the first committed enzyme of the Leloir pathway of D-galactose metabolism (UDP-galactose biosynthesis (salvage pathway from galactose using UDP-glucose)). It allows the conversion of galactose into galactose-1-phosphate. Galactose-1-phosphate is known to be interfere with the metabolism of D-hexoses and is a possible cause of galactose toxicity in plants; it has therefore been proposed that galactokinase plays an important role in the regulation of hexose metabolism. The enzyme purified from Vicia faba was shown to use ATP as efficient phosphate donor; CTP, GTP and UTP are not effective substitutes. The enzyme was also shown to require metal ions (Mg2+ > Co2+ > Mn2+ > Ni2+ > Ca2+) for activity whereas heavy metals ions and sulphydryl reagents were inhibitory, indicating the participation of -SH group(s) in the enzymatic reaction.
   enzyme: galactokinase [Cucumis melo], encoded by GALK; evidence: PMID 16829585. Note: A cDNA clone was isolated from melon fruits, the cDNA was heterologously expressed in E.coli. The cDNA encoded a gene that shares identity with plant galactokinase. This enzyme catalyzes the first step of galactose metabolism by phosphorylating α-D-galactose to α-D-galactose 1-phosphate.
   enzyme: galactokinase [Arabidopsis thaliana], encoded by AGK1 (AT3G06580); evidence: PMID 9225860, 19509290. Note: Galactokinase is the first committed enzyme of the Leloir pathway of D-galactose metabolism (UDP-galactose biosynthesis (salvage pathway from galactose using UDP-glucose)). It allows the conversion of galactose into galactose-1-phosphate. Galactose-1-phosphate is known to be interfere with the metabolism of D-hexoses and is a possible cause of galactose toxicity in plants; it has therefore been proposed that galactokinase plays an important role in the regulation of hexose metabolism. The Arabidopsis thaliana AGK1 gene was shown to complement a Saccharomyces cerevisiae Δgal1 galactokinase mutant and its direct activit has been demonstrated in vitro.

Genes (9): AT3G03250, AT5G52560, AT2G35020, USP, UGGPase, UT, AT1G12780, GALK, AGK1
